Regulon: LexA regulon
Organism: Geobacter sp. M21
Source: RegPrecise 3
Regulator type: Transcription factor
Regulation mode: repressor
Size: 3 genes in 1 operons
Method: comparative genomics reconstruction; positions are relative to the first gene's start codon
Biological process: SOS response
Effector: DNA damage
Regulator family: LexA
Regulator locus tag: GM21_2490, GM21_0518
Regulog: LexA - Desulfuromonadales

Regulated operons:
- lexA-Gmet_1440-dinB. Sites: GGTTGTCATTTGGTAAGG at -49 (score 5.2); GGTTGTCATAAGAAAACC at -33 (score 5.8). Genes: lexA (GM21_2490): SOS-response repressor and protease LexA (EC 3.4.21.88); Gmet_1440 (GM21_2491): Conserved hypothetical protein; dinB (GM21_2492): DNA polymerase IV (EC 2.7.7.7).
